Organism: Methanopyrus kandleri (strain AV19 / DSM 6324 / JCM 9639 / NBRC 100938)

Sub-pathway: D-glyceraldehyde 3-phosphate from glycerone phosphate
Step 1 of 1: Triosephosphate isomerase, gene tpiA (MK1664), UniProt Q8TUT9, EC 5.3.1.1
  D-glyceraldehyde 3-phosphate = dihydroxyacetone phosphate [RHEA:18585]
  Location: Cytoplasm
  Function: Involved in the gluconeogenesis. Catalyzes stereospecifically the conversion of dihydroxyacetone phosphate (DHAP) to D-glyceraldehyde-3-phosphate (G3P).
  Evidence for the pathway: by sequence model

Sub-pathway: pyruvate from D-glyceraldehyde 3-phosphate
Step 1 of 5: Glyceraldehyde-3-phosphate dehydrogenase, gene gap (MK0618), UniProt P58839, EC 1.2.1.59
  D-glyceraldehyde 3-phosphate + phosphate + NADP(+) = (2R)-3-phospho-glyceroyl phosphate + NADPH + H(+) [RHEA:10296]
  D-glyceraldehyde 3-phosphate + phosphate + NAD(+) = (2R)-3-phospho-glyceroyl phosphate + NADH + H(+) [RHEA:10300]
  Location: Cytoplasm
  Evidence for the pathway: by sequence model
Step 2 of 5: Phosphoglycerate kinase, gene pgk (MK1662), UniProt Q8TUU1, EC 2.7.2.3
  (2R)-3-phosphoglycerate + ATP = (2R)-3-phospho-glyceroyl phosphate + ADP [RHEA:14801]
  Location: Cytoplasm
  Evidence for the pathway: by sequence model
Step 3 of 5: 2,3-bisphosphoglycerate-independent phosphoglycerate mutase, gene apgM (MK1193), UniProt P58813, EC 5.4.2.12
  (2R)-2-phosphoglycerate = (2R)-3-phosphoglycerate [RHEA:15901]
  Evidence for the pathway: by sequence model
Step 4 of 5: Enolase, gene eno (MK1647), UniProt Q8TUV6, EC 4.2.1.11
  (2R)-2-phosphoglycerate = phosphoenolpyruvate + H2O [RHEA:10164]
  Cofactors: Mg(2+)
  Location: Cytoplasm. Secreted. Cell surface
  Function: Catalyzes the reversible conversion of 2-phosphoglycerate (2-PG) into phosphoenolpyruvate (PEP). It is essential for the degradation of carbohydrates via glycolysis.
  Evidence for the pathway: by sequence model

Pathway: glycolysis (carbohydrate degradation) in Methanopyrus kandleri (strain AV19 / DSM 6324 / JCM 9639 / NBRC 100938).
